A KEGG ortholog group

## Reactions catalysed
o-Methoxyphenol + [Reduced NADPH---hemoprotein reductase] + Oxygen <=> Catechol + [Oxidized NADPH---hemoprotein reductase] + Formaldehyde + H2O (R12301)

## Pathways
Aminobenzoate degradation (map00627)
Microbial metabolism in diverse environments (map01120)

Name of this ortholog: aromatic O-demethylase, cytochrome P450 subunit
KEGG ortholog K23526
Symbol: gcoA
EC: 1.14.14.-

## Cross-references
COG: COG2124

## References
Mallinson SJB et al. A promiscuous cytochrome P450 aromatic O-demethylase for lignin bioconversion. Nat Commun 9:2487 (2018) doi:10.1038/s41467-018-04878-2
